Text mining of the figure suggests these Homo sapiens genes: WLS, APC, CTNNB1, MIR1253, NOVA2

Caption: Summary of suppressor miRNAs regulating Wnt signaling pathway in lung cancer. Illustrated miRNAs that are lowly expressed in lung cancer bind to specific target gene encoding proteins involved in the promotion of Wnt signaling pathway and repress their expression. This event prevents the upregulation of Wnt signaling and the appearance of tumor characteristics. CKI Casein kinase I, SFRP secreted frizzled-related protein, Dvl Dishevelled, Dkk Dickkopf, GSK-3 beta Glycogen synthase kinase-3 beta, TCF/LEF T-cell factor/lymphoid enhancer factor
Paper: The role of microRNAs in modulating Wnt signaling pathway dynamics and their therapeutic implications in non-small cell lung cancer. Yahui Wang, et al. Discov Oncol. 2026 Dec;17(NA). PMC13035965, F3
Pathway figure: Suppressor miRNAs regulating Wnt signaling pathway in lung cancer
